# Itpka, inositol-trisphosphate 3-kinase A (Rattus norvegicus)

Lipid-related gene in the LIPID MAPS Proteome Database (LMP012761). Gene ID 81677. UniProt P17105.

Alternate names: inositol-trisphosphate 3-kinase A; IP3K A; IP3 3-kinase A; insP 3-kinase A; inositol 145-triphosphate 3-kinase; inositol 1,4,5-triphosphate 3-kinase; inositol 1,4,5-trisphosphate 3-kinase A;
Map Location: 3q35
EC Number: 2.7.1.127
Summary: an enzyme that catalyses the phosphorylation of InsP3 to inositol 1,3,4,5-tetrakisphosphate (InsP4) [RGD, Feb 2006]
Catalytic Activity: ATP + 1D-myo-inositol 1,4,5-trisphosphate = ADP + 1D-myo-inositol 1,3,4,5-tetrakisphosphate
Enzyme Regulation: IP3K is activated by calmodulin.
Similarity: Belongs to the inositol phosphokinase (IPK) family
KEGG pathways: Calcium signaling pathway; Inositol phosphate metabolism; Inositol phosphate metabolism, PI=> PIP2 => Ins(1,4,5)P3 => Ins(1,3,4,5)P4; Metabolic pathways; Phosphatidylinositol signaling system
Reactome pathways: Inositol phosphate metabolism; Metabolism; Synthesis of IP3 and IP4 in the cytosol
GO function: ATP binding (IEA); calmodulin-dependent protein kinase activity (IDA); inositol-1,4,5-trisphosphate 3-kinase activity (IDA); Rac GTPase binding (IDA)
GO process: actin cytoskeleton organization (IMP); dendritic spine maintenance (IMP); inositol metabolic process (IEA); positive regulation of dendritic spine morphogenesis (IMP); protein phosphorylation (IDA); regulation of synaptic plasticity (IEA)
GO component: dendritic spine (IDA)
Domains: Inositol polyphosphate kinase